Ortholog: nicotine blue oxidoreductase
KEGG ortholog K19190
Symbol: nboR
EC: 1.1.1.328

## Reactions catalysed
3,3'-Bipyridine-2,2',5,5',6,6'-hexol + NAD+ <=> Blue pigment + NADH + H+ (R10131)
3,3'-Bipyridine-2,2',5,5',6,6'-hexol + NADP+ <=> Blue pigment + NADPH + H+ (R10132)

## Pathways
Nicotinate and nicotinamide metabolism (map00760)
Microbial metabolism in diverse environments (map01120)

## Functional classification
Enzymes > 1. Oxidoreductases > 1.1  Acting on the CH-OH group of donors > 1.1.1  With NAD+ or NADP+ as acceptor > 1.1.1.328  nicotine blue oxidoreductase

## References
Mihasan M et al. An NAD(P)H-nicotine blue oxidoreductase is part of the nicotine regulon and may protect Arthrobacter nicotinovorans from oxidative stress during nicotine catabolism. Appl Environ Microbiol 73:2479-85 (2007) doi:10.1128/AEM.02668-06
